GBE1 deficiency
KEGG variant 2632v1, Homo sapiens
Type: Loss of function
Gene: GBE1  1,4-alpha-glucan-branching enzyme

Variations:
  mutations; OmimVar: 607839

Networks:
  Glycogen metabolism (nt06017)

Diseases:
  Glycogen storage disease type IV (H01942)

References:
  Bruno C et al. Clinical and genetic heterogeneity of branching enzyme deficiency (glycogenosis type IV). Neurology 63:1053-8 (2004) doi:10.1212/01.WNL.0000138429.11433.0D
